LGALS13: innate immunity interactions
Curated in InnateDB. Organism: Homo sapiens.

- ACTB interacts with LGALS13 (physical association). pull down, hepatocyte, liver cell line, PMID 15009185
- ANXA2 interacts with LGALS13 (physical association). pull down, hepatocyte, liver cell line, PMID 15009185
- LGALS13 interacts with ACTG1 (physical association). pull down, hepatocyte, liver cell line, PMID 15009185
- LGALS13 physically associates with LGALS13 (physical association). comigration in non denaturing gel electrophoresis, PMID 15009185